Organism: Homo sapiens

Receptors in cell-cell communication lists:
SLC6A19 (Sodium-dependent neutral amino acid transporter B(0)AT1): listed by CellTalkDB, NicheNet v2, OmniPath ligrecextra; PMID 22677001, 32500793, 36057605, 34189428, 37684251, 32132184, 34433803, 33737693
TIGIT (T-cell immunoreceptor with Ig and ITIM domains): listed by Cellinker (via LIANA), NicheNet v2
TNFRSF11A (Tumor necrosis factor receptor superfamily member 11A): listed by NicheNet v2
TNFRSF11B (Tumor necrosis factor receptor superfamily member 11B): listed by NicheNet v2

Ligand: ACE2
Protein name: Angiotensin-converting enzyme 2